itraconazole(in) + ATP + H2O = itraconazole(out) + ADP + phosphate + H(+)
Rhea reaction RHEA:33503

Left side:
- itraconazole (inside): CHEBI:6076; formula C35H38Cl2N8O4, charge 0; SMILES CCC(C)n1ncn(-c2ccc(N3CCN(c4ccc(OC[C@H]5CO[C@](Cn6cncn6)(c6ccc(Cl)cc6Cl)O5)cc4)CC3)cc2)c1=O
- ATP [ATP(4−)]: CHEBI:30616; formula C10H12N5O13P3, charge -4; SMILES Nc1ncnc2c1ncn2[C@@H]1O[C@H](COP(=O)([O-])OP(=O)([O-])OP(=O)([O-])[O-])[C@@H](O)[C@H]1O
- H2O [water]: CHEBI:15377; formula H2O, charge 0; SMILES O
Right side:
- itraconazole (outside): CHEBI:6076; formula C35H38Cl2N8O4, charge 0; SMILES CCC(C)n1ncn(-c2ccc(N3CCN(c4ccc(OC[C@H]5CO[C@](Cn6cncn6)(c6ccc(Cl)cc6Cl)O5)cc4)CC3)cc2)c1=O
- ADP [ADP(3−)]: CHEBI:456216; formula C10H12N5O10P2, charge -3; SMILES Nc1ncnc2c1ncn2[C@@H]1O[C@H](COP(=O)([O-])OP(=O)([O-])[O-])[C@@H](O)[C@H]1O
- phosphate [hydrogenphosphate]: CHEBI:43474; formula HO4P, charge -2; SMILES O=P([O-])([O-])O
- H(+) [hydron]: CHEBI:15378; formula H, charge 1; SMILES [H+]
Reaction SMILES (left to right): CCC(C)N1N=CN(C2=CC=C(N3CCN(C4=CC=C(OC[C@H]5CO[C@](CN6C=NC=N6)(C6=CC=C(Cl)C=C6Cl)O5)C=C4)CC3)C=C2)C1=O.NC1=NC=NC2=C1N=CN2[C@@H]1O[C@H](COP(=O)([O-])OP(=O)([O-])OP(=O)([O-])[O-])[C@@H](O)[C@H]1O.[H]O[H]>>CCC(C)N1N=CN(C2=CC=C(N3CCN(C4=CC=C(OC[C@H]5CO[C@](CN6C=NC=N6)(C6=CC=C(Cl)C=C6Cl)O5)C=C4)CC3)C=C2)C1=O.NC1=NC=NC2=C1N=CN2[C@@H]1O[C@H](COP(=O)([O-])OP(=O)([O-])[O-])[C@@H](O)[C@H]1O.O=P([O-])([O-])O.[H+]
Status: approved, transport across a membrane, chemically balanced.
Gene Ontology function: GO:0140394 ABC-type azole transporter activity

Enzymes curated in Swiss-Prot (18 proteins, 8 organisms):
- Aspergillus fumigatus (strain ATCC MYA-4609 / CBS 101355 / FGSC A1100 / Af293) (Neosartorya fumigata): abcC, ABC multidrug transporter C (E9RBG1; physiological direction left-to-right; experimental; PMID:24123268, PMID:32209680); abcF, ABC multidrug transporter F (Q4WDV4; physiological direction left-to-right; experimental; PMID:32209680); mdr4, ABC multidrug transporter mdr4 (Q4WSI1; physiological direction left-to-right; curator inference; PMID:12709346); atrI, ABC multidrug transporter atrI (Q4WWW3; physiological direction left-to-right; experimental; PMID:26933209); abcA, ABC multidrug transporter A-2 (Q4X006; physiological direction left-to-right; experimental; PMID:24123268)
- Cryptococcus deuterogattii (strain R265) (Cryptococcus gattii VGII (strain R265)): MDR1, ABC multidrug transporter MDR1 (A0A095C325; physiological direction left-to-right; experimental; PMID:25630649); AFR2, ABC multidrug transporter AFR2 (P9WEU3; physiological direction left-to-right; experimental; PMID:25630649); AFR1, ABC multidrug transporter AFR1 (P9WEU4; physiological direction left-to-right; experimental; PMID:25630649)
- Cryptococcus neoformans (strain H99 / ATCC 208821 / CBS 10515 / FGSC 9487) (Cryptococcus neoformans var. grubii serotype A): MDR1, ABC multidrug transporter MDR1 (J9VF33; physiological direction left-to-right; experimental; PMID:25630649); AFR1, ABC multidrug transporter AFR1 (J9VME1; physiological direction left-to-right; experimental; PMID:25630649); AFR2, ABC multidrug transporter AFR2 (J9VPA2; physiological direction left-to-right; experimental; PMID:25630649)
- Trichophyton rubrum (strain ATCC MYA-4607 / CBS 118892) (Athlete's foot fungus): MDR3, ABC multidrug transporter MDR3 (F2SG60; physiological direction left-to-right; experimental; PMID:31501141); MDR5, ABC multidrug transporter MDR5 (F2SQT8; physiological direction left-to-right; experimental; PMID:31501141); MDR2, ABC multidrug transporter MDR2 (F2T1C4; physiological direction left-to-right; experimental; PMID:31501141, PMID:33896045)
- Candidozyma auris (Yeast) (Candida auris): CDR1, Pleiotropic ABC efflux transporter of multiple drugs CDR1 (A0A2H1A768; physiological direction left-to-right; curator inference; PMID:37367600)
- Trichophyton equinum (strain ATCC MYA-4606 / CBS 127.97) (Horse ringworm fungus): MDR2, ABC multidrug transporter MDR2 (F2PRR1; physiological direction left-to-right; by similarity)
- Trichophyton interdigitale (strain MR816): MDR2, ABC multidrug transporter MDR2 (A0A059JJ46; physiological direction left-to-right; by similarity)
- Trichophyton tonsurans (strain CBS 112818) (Scalp ringworm fungus): MDR2, ABC multidrug transporter MDR2 (F2RP52; physiological direction left-to-right; by similarity)

Literature: PMID:31501141
